EC 5.1.1.12: ornithine racemase

Class: Isomerases (EC 5.-.-.-) > Racemases and epimerases (EC 5.1.-.-) > Acting on amino acids and derivatives (EC 5.1.1.-)
Reaction catalysed:
- L-ornithine = D-ornithine
Rhea reactions: L-ornithine = D-ornithine (RHEA:11584)
Cofactors recorded on its proteins: pyridoxal 5'-phosphate (2), pantetheine 4'-phosphate (1)
Pathways recorded on its proteins:
- Antibiotic biosynthesis; bacitracin biosynthesis (1)
- Cell wall biogenesis; peptidoglycan biosynthesis (1)

Swiss-Prot proteins (3 in 3 organisms):
- Acetoanaerobium sticklandii (strain ATCC 12662 / DSM 519 / JCM 1433 / CCUG 9281 / NCIMB 10654 / HF) (Clostridium sticklandii): orr (C1FW08)
- Bacillus licheniformis: bacB (O68007)
- Thermotoga maritima (strain ATCC 43589 / DSM 3109 / JCM 10099 / NBRC 100826 / MSB8): TM_1597 (Q9X1T3)
